Possible Homo sapiens genes, matched automatically to the figure's text: ACACA, CD36, FABP2, ACSL6, ACSL5, FABP4, GOT2, FABP6, CIDEA, GPAT2, GNPAT, MLXIPL, LPA, SREBF2, MAG, MGLL, MOGAT2, PC, PDE3B, PLCH1, PLCB2, PLCD4, PLCE1, PLCB4, PLCH2, PLCG2, PLCZ1, DGAT2, SERTAD2

Caption: Colored circles indicate the type of positive selection identified in the present study. FA, fatty acid; CoA: Coenzyme A; G3P, glycerol-3-phosphate; LPA, lysophosphatidic acid; DHAP, dihydroxyacetone-P; PA, phosphatidicacid; DAG, diacylglycerol; PI, phosphatidylinositol; PC, phosphatidylcholine; MAG, monoacylglycerol; TAG, triacylglycerol.
Paper: ‘Obesity’ is healthy for cetaceans? Evidence from pervasive positive selection in genes related to triacylglycerol metabolism. Zhengfei Wang, et al. Sci Rep. 2015;5:14187. PMC4585638, Figure 3
Pathway figure: ‘Obesity’ is healthy for cetaceans? Evidence from pervasive positive selection in genes related to triacylglycerol metabolism
